MetaCyc pathway: sulfoquinovose degradation II

5 reactions in ModelSEED biochemistry, ordered through shared intermediates.

1. rxn45299 | unnamed reaction | NAD + sulfoquinovose <=> NADH + H+ + 6-deoxy-6-sulfo-D-glucono-1,5-lactone | EC 1.1.1.390; dG'0 -1.0 +/- 1.5 kcal/mol (dGPredictor)
2. rxn41692 | unnamed reaction | H2O + 6-deoxy-6-sulfo-D-glucono-1,5-lactone <=> H+ + 6-deoxy-6-sulfo-D-gluconate | EC 3.1.1.99; dG'0 -4.7 +/- 0.6 kcal/mol (eQuilibrator)
3. rxn43870 | unnamed reaction | 6-deoxy-6-sulfo-D-gluconate => H2O + 2-dehydro-3,6-dideoxy-6-sulfo-D-gluconate | EC 4.2.1.162; dG'0 -8.6 +/- 0.3 kcal/mol (eQuilibrator)
4. rxn40610 | unnamed reaction | 2-dehydro-3,6-dideoxy-6-sulfo-D-gluconate <=> Pyruvate + (2S)-2-hydroxy-3-oxopropane 1-sulfonate | EC 4.1.2.58; dG'0 3.1 +/- 0.3 kcal/mol (eQuilibrator)
5. rxn41653 | unnamed reaction | H2O + NAD-P-OR-NOP + (2S)-2-hydroxy-3-oxopropane 1-sulfonate <=> 2 H+ + (S)-3-Sulfolactate + NADH-P-OR-NOP | EC 1.2.1.97

Classes: Sulfoquinovose Degradation; Sugar Derivative Degradation; Secondary Metabolite Degradation; Degradation/Utilization/Assimilation